DNA damage response
DNA Repair Pathways in Cancer Therapy and Resistance. Lan-ya Li, et al. Front Pharmacol. 2020;11:629266. PMC7898236, F1

DNA damage response. DNA damage is caused by endogenous agent oxygen species (ROS) or exogenous agents such as UV light, ionizing radiation (IR) and chemotherapy agents. DNA damage response (DDR) is induced to deal with the lesions, including signal transduction, transcriptional regulation, cell-cycle checkpoints, induction of apoptosis, multiple DNA repair pathways as well as damage tolerance processes. DNA repair pathways include nuclear and mitochondrial DNA repair pathways. Direct repair, BER, MMR and recombinational repair (HR and NHEJ) are existence in both nuclear and mitochondrial repair systems. NER has been reported only appearance in nucleus, and the existence of TLS pathway in mitochondria is unknown. NDNA, nuclear DNA; MtDNA, mitochondrial DNA; BER, base excision repair; HR, homologous recombination repair; NHEJ, non-homologous end joining; MMR, mismatch repair; TLS, translesion synthesis; NER, nucleotide excision repair.

Automatic matches of the figure's words to Homo sapiens gene names (unchecked): FUS, NR1H2
